Organism: Homo sapiens

Complexes listed under this subunit:
- [this subunit], PORCN [PDB; PDB:7ure, PDB:7urd]

Subunit: WNT3A